Organism: Escherichia coli O139:H28 (strain E24377A / ETEC)

Member: Altronate oxidoreductase, gene uxaB (EcE24377A_1721), UniProt A7ZLX7, EC 1.1.1.58
  D-altronate + NAD(+) = keto-D-tagaturonate + NADH + H(+) [RHEA:17813]
  Evidence for the pathway: by sequence model
Member: Uronate isomerase, gene uxaC (EcE24377A_3560), UniProt A7ZRX6, EC 5.3.1.12
  D-glucuronate = D-fructuronate [RHEA:13049]
  aldehydo-D-galacturonate = keto-D-tagaturonate [RHEA:27702]
  Evidence for the pathway: by sequence model
Member: Mannonate dehydratase, gene uxuA (EcE24377A_4920), UniProt A7ZVL9, EC 4.2.1.8
  D-mannonate = 2-dehydro-3-deoxy-D-gluconate + H2O [RHEA:20097]
  Cofactors: Fe(2+), Mn(2+)
  Function: Catalyzes the dehydration of D-mannonate.
  Evidence for the pathway: by sequence model

Pathway: pentose and glucuronate interconversion (carbohydrate metabolism) in Escherichia coli O139:H28 (strain E24377A / ETEC).
